Text mining of the figure suggests these Homo sapiens genes: CASP10, CASP12, BAX, BCL2L1, BID, CASP9, TNFRSF10A, CASP14, APAF1, CASP5, CASP8, BAG1, TNFRSF10C, CASP4, TP53, TNFRSF10B, CASP6, CASP7, CASP3, CASP2, TNFRSF1A, CASP1, TNFRSF1B, TNFRSF10D, FAS

Caption: Relation between some major controlling factors involved in apoptosis. Two major pathways of caspase activation have been described in mammalian cells, resulting in apoptosis. In the mitochondrial pathway Bax and Bid are cell death factors, which increase mitochondrial permeability and release of cytochrome C. Cell survival factors Bcl-2, Bcl-XL, and BAG-1 inhibit actions of Bax and Bid on mitochondria. Apaf-1, a downstream mediator of apoptosis, along with cytochrome C, associates with caspase 9 in cytoplasm and leads to its activation. The resultant apoptosome initiates a cascade of effector caspases, which include caspases 3, 6, and 7. Active caspase 3 activates DNA fragmentation factor and promotes internucleosomal cleavage of DNA. The death receptor pathway is triggered by members of the death receptor superfamily such as CD95 and tumour necrosis factor receptor. Formation of a death inducing signalling complex induces caspase 8 activation and thereby the downstream caspase cascade. Further control of the apoptotic process is provided by inhibitors of apoptosis in the cytoplasm that abrogate caspase activity.Interaction between the two pathways exist. P53 is known to induce apoptosis, but exact mechanisms are not clear. The mitochondrial pathway seems to dominate in breast cancer
Paper: Studies of apoptosis in breast cancer. Marina Parton, et al. BMJ. 2001 Jun 23;322(7301):1528-1532. PMC1120573, Figure 4
Pathway figure: Relation between some major controlling factors involved in apoptosis
